8,9-epoxy-(5Z,11Z,14Z)-eicosatrienoate + H2O = 8,9-dihydroxy-(5Z,11Z,14Z)-eicosatrienoate
Rhea reaction RHEA:44048

Participants:
- 8,9-epoxy-(5Z,11Z,14Z)-eicosatrienoate [8,9-EET(1−)]: CHEBI:84025; formula C20H31O3, charge -1; SMILES CCCCC/C=C\C/C=C\CC1OC1C/C=C\CCCC(=O)[O-]
- H2O [water]: CHEBI:15377; formula H2O, charge 0; SMILES O
- 8,9-dihydroxy-(5Z,11Z,14Z)-eicosatrienoate [(5Z,11Z,14Z)-8,9-dihydroxyicosatrienoate]: CHEBI:84032; formula C20H33O4, charge -1; SMILES CCCCC/C=C\C/C=C\CC(O)C(O)C/C=C\CCCC(=O)[O-]
Reaction SMILES (left to right): CCCCC/C=C\C/C=C\CC1OC1C/C=C\CCCC(=O)[O-].[H]O[H]>>CCCCC/C=C\C/C=C\CC(O)C(O)C/C=C\CCCC(=O)[O-]
Status: approved, chemically balanced.
Gene Ontology function: GO:0004301 epoxide hydrolase activity
Cross-references: Reactome R-HSA-9915968.1; KEGG R07110
Specific form of: an epoxide + H2O = an ethanediol (RHEA:19037)
General form of 4 reaction(s):
- (8S,9R)-epoxy-(5Z,11Z,14Z)-eicosatrienoate + H2O = (8S,9S)-dihydroxy-(5Z,11Z,14Z)-eicosatrienoate (RHEA:53972)
- (8R,9S)-epoxy-(5Z,11Z,14Z)-eicosatrienoate + H2O = (8S,9S)-dihydroxy-(5Z,11Z,14Z)-eicosatrienoate (RHEA:54008)
- (8R,9S)-epoxy-(5Z,11Z,14Z)-eicosatrienoate + H2O = (8R,9R)-dihydroxy-(5Z,11Z,14Z)-eicosatrienoate (RHEA:54012)
- (8S,9R)-epoxy-(5Z,11Z,14Z)-eicosatrienoate + H2O = (8R,9R)-dihydroxy-(5Z,11Z,14Z)-eicosatrienoate (RHEA:54016)

Enzymes curated in Swiss-Prot (12 proteins, 7 organisms):
- Caenorhabditis elegans: ceeh-1, Epoxide hydrolase 1 (G5EBI4; physiological direction left-to-right; experimental; PMID:18267101)
- Homo sapiens (Human): EPHX1, Epoxide hydrolase 1 (P07099; physiological direction left-to-right; experimental; PMID:22798687); EPHX2, Bifunctional epoxide hydrolase 2 (P34913; physiological direction left-to-right; experimental; PMID:22798687); EPHX3, Epoxide hydrolase 3 (Q9H6B9; physiological direction left-to-right; experimental; PMID:22798687)
- Mus musculus (Mouse): Ephx2, Bifunctional epoxide hydrolase 2 (P34914; physiological direction left-to-right; by similarity); Ephx3, Epoxide hydrolase 3 (Q3V1F8; physiological direction left-to-right; by similarity); Ephx1, Epoxide hydrolase 1 (Q9D379; physiological direction left-to-right; by similarity)
- Oryctolagus cuniculus (Rabbit): EPHX1, Epoxide hydrolase 1 (P04068; physiological direction left-to-right; by similarity)
- Rattus norvegicus (Rat): Ephx1, Epoxide hydrolase 1 (P07687; physiological direction left-to-right; by similarity); Ephx2, Bifunctional epoxide hydrolase 2 (P80299; physiological direction left-to-right; by similarity)
- Sus scrofa (Pig): EPHX1, Epoxide hydrolase 1 (P79381; physiological direction left-to-right; by similarity)
- Xenopus tropicalis (Western clawed frog) (Silurana tropicalis): ephx3, Epoxide hydrolase 3 (Q0IIS3; physiological direction left-to-right; by similarity)

Literature: PMID:22798687, PMID:18267101
